Zona glomerulosa
Organism: Homo sapiens
Source: UniProt tissue, tissue

Members (6):
1. ADCY1, ADCY2, ADCY3, ADCY4, CLCN2, KCNJ5